rhto: Reactions with no subsystem (part 11 of 20)
Organism: Rhodotorula toruloides
2946 reactions and 324 genes.

1596. CL synthase (1-18:1, 2-18:1, 3-16:0, 4-18:1), mitochondrial membrane (t_0468)
   CDP-diacylglycerol (1-18:1, 2-18:1) + phosphatidylglycerol (1-16:0, 2-18:1) => H+ + CMP + cardiolipin (1-18:1, 2-18:1, 3-16:0, 4-18:1)  (mitochondrial membrane)
   Genes: RHTO_02172

1597. cardiolipin (1-18:1, 2-18:1, 3-16:0, 4-18:1) [mitochondrial membrane] SLIME rxn (r_4144)
   cardiolipin (1-18:1, 2-18:1, 3-16:0, 4-18:1) [mitochondrial membrane] => 1.434 cardiolipin backbone [mitochondrial membrane] + 0.25643 C16:0 chain [cytoplasm] + 0.8474 C18:1 chain [cytoplasm]
   Note: SLIME reaction

1598. CL (1-18:1, 2-18:1, 3-16:0, 4-18:1) phospholipase (1-position), mitochondrial membrane (t_0521)
   H2O + cardiolipin (1-18:1, 2-18:1, 3-16:0, 4-18:1) => oleate + H+ + monolysocardiolipin (2-18:1, 3-16:0, 4-18:1)  (mitochondrial membrane)

1599. CL (1-18:1, 2-18:1, 3-16:0, 4-18:1) phospholipase (3-position), mitochondrial membrane (t_0574)
   H2O + cardiolipin (1-18:1, 2-18:1, 3-16:0, 4-18:1) => monolysocardiolipin (1-18:1, 2-18:1, 4-18:1) + H+ + palmitate  (mitochondrial membrane)

1600. cardiolipin (1-18:1, 2-18:1, 3-16:0, 4-18:1) SLIME rxn (t_1576)
   cardiolipin (1-18:1, 2-18:1, 3-16:0, 4-18:1) [mitochondrial membrane] => 1.4319 cardiolipin backbone [mitochondrial membrane] + 0.25642 C16:0 chain [cytoplasm] + 0.84738 C18:1 chain [cytoplasm]

1601. CL synthase (1-18:2, 2-18:1, 3-16:0, 4-18:1), mitochondrial membrane (t_0469)
   CDP-diacylglycerol (1-18:2, 2-18:1) + phosphatidylglycerol (1-16:0, 2-18:1) => cardiolipin (1-18:2, 2-18:1, 3-16:0, 4-18:1) + H+ + CMP  (mitochondrial membrane)
   Genes: RHTO_02172

1602. CL (1-18:2, 2-18:1, 3-16:0, 4-18:1) phospholipase (1-position), mitochondrial membrane (t_0522)
   cardiolipin (1-18:2, 2-18:1, 3-16:0, 4-18:1) + H2O => linoleate + H+ + monolysocardiolipin (2-18:1, 3-16:0, 4-18:1)  (mitochondrial membrane)

1603. CL (1-18:2, 2-18:1, 3-16:0, 4-18:1) phospholipase (3-position), mitochondrial membrane (t_0575)
   cardiolipin (1-18:2, 2-18:1, 3-16:0, 4-18:1) + H2O => monolysocardiolipin (1-18:2, 2-18:1, 4-18:1) + H+ + palmitate  (mitochondrial membrane)

1604. cardiolipin (1-18:2, 2-18:1, 3-16:0, 4-18:1) SLIME rxn (t_1612)
   cardiolipin (1-18:2, 2-18:1, 3-16:0, 4-18:1) [mitochondrial membrane] => 0.28044 C18:2 chain [cytoplasm] + 1.4299 cardiolipin backbone [mitochondrial membrane] + 0.25642 C16:0 chain [cytoplasm] + 0.56492 C18:1 chain [cytoplasm]

1605. CL synthase (1-18:3, 2-18:1, 3-16:0, 4-18:1), mitochondrial membrane (t_0470)
   CDP-diacylglycerol (1-18:3, 2-18:1) + phosphatidylglycerol (1-16:0, 2-18:1) => cardiolipin (1-18:3, 2-18:1, 3-16:0, 4-18:1) + H+ + CMP  (mitochondrial membrane)
   Genes: RHTO_02172

1606. CL (1-18:3, 2-18:1, 3-16:0, 4-18:1) phospholipase (1-position), mitochondrial membrane (t_0523)
   cardiolipin (1-18:3, 2-18:1, 3-16:0, 4-18:1) + H2O => linolenate + H+ + monolysocardiolipin (2-18:1, 3-16:0, 4-18:1)  (mitochondrial membrane)

1607. CL (1-18:3, 2-18:1, 3-16:0, 4-18:1) phospholipase (3-position), mitochondrial membrane (t_0576)
   cardiolipin (1-18:3, 2-18:1, 3-16:0, 4-18:1) + H2O => monolysocardiolipin (1-18:3, 2-18:1, 4-18:1) + H+ + palmitate  (mitochondrial membrane)

1608. cardiolipin (1-18:3, 2-18:1, 3-16:0, 4-18:1) SLIME rxn (t_1622)
   cardiolipin (1-18:3, 2-18:1, 3-16:0, 4-18:1) [mitochondrial membrane] => 0.27843 C18:3 chain [cytoplasm] + 1.4279 cardiolipin backbone [mitochondrial membrane] + 0.25642 C16:0 chain [cytoplasm] + 0.56492 C18:1 chain [cytoplasm]

1609. CL synthase (1-16:0, 2-18:2, 3-16:0, 4-18:1), mitochondrial membrane (t_0471)
   CDP-diacylglycerol (1-16:0, 2-18:2) + phosphatidylglycerol (1-16:0, 2-18:1) => cardiolipin (1-16:0, 2-18:2, 3-16:0, 4-18:1) + H+ + CMP  (mitochondrial membrane)
   Genes: RHTO_02172

1610. CL (1-16:0, 2-18:2, 3-16:0, 4-18:1) phospholipase (1-position), mitochondrial membrane (t_0524)
   cardiolipin (1-16:0, 2-18:2, 3-16:0, 4-18:1) + H2O => monolysocardiolipin (2-18:2, 3-16:0, 4-18:1) + H+ + palmitate  (mitochondrial membrane)

1611. CL (1-16:0, 2-18:2, 3-16:0, 4-18:1) phospholipase (3-position), mitochondrial membrane (t_0577)
   cardiolipin (1-16:0, 2-18:2, 3-16:0, 4-18:1) + H2O => monolysocardiolipin (1-16:0, 2-18:2, 4-18:1) + H+ + palmitate  (mitochondrial membrane)

1612. cardiolipin (1-16:0, 2-18:2, 3-16:0, 4-18:1) SLIME rxn (t_1593)
   cardiolipin (1-16:0, 2-18:2, 3-16:0, 4-18:1) [mitochondrial membrane] => 0.28044 C18:2 chain [cytoplasm] + 1.4039 cardiolipin backbone [mitochondrial membrane] + 0.51284 C16:0 chain [cytoplasm] + 0.28246 C18:1 chain [cytoplasm]

1613. CL synthase (1-18:0, 2-18:2, 3-16:0, 4-18:1), mitochondrial membrane (t_0472)
   CDP-diacylglycerol (1-18:0, 2-18:2) + phosphatidylglycerol (1-16:0, 2-18:1) => cardiolipin (1-18:0, 2-18:2, 3-16:0, 4-18:1) + H+ + CMP  (mitochondrial membrane)
   Genes: RHTO_02172

1614. CL (1-18:0, 2-18:2, 3-16:0, 4-18:1) phospholipase (1-position), mitochondrial membrane (t_0525)
   cardiolipin (1-18:0, 2-18:2, 3-16:0, 4-18:1) + H2O => monolysocardiolipin (2-18:2, 3-16:0, 4-18:1) + H+ + stearate  (mitochondrial membrane)

1615. CL (1-18:0, 2-18:2, 3-16:0, 4-18:1) phospholipase (3-position), mitochondrial membrane (t_0578)
   cardiolipin (1-18:0, 2-18:2, 3-16:0, 4-18:1) + H2O => monolysocardiolipin (1-18:0, 2-18:2, 4-18:1) + H+ + palmitate  (mitochondrial membrane)

1616. cardiolipin (1-18:0, 2-18:2, 3-16:0, 4-18:1) SLIME rxn (t_1600)
   cardiolipin (1-18:0, 2-18:2, 3-16:0, 4-18:1) [mitochondrial membrane] => 0.28044 C18:2 chain [cytoplasm] + 1.4319 cardiolipin backbone [mitochondrial membrane] + 0.25642 C16:0 chain [cytoplasm] + 0.28448 C18:0 chain [cytoplasm] + 0.28246 C18:1 chain [cytoplasm]

1617. CL synthase (1-18:2, 2-18:2, 3-16:0, 4-18:1), mitochondrial membrane (t_0473)
   CDP-diacylglycerol (1-18:2, 2-18:2) + phosphatidylglycerol (1-16:0, 2-18:1) => cardiolipin (1-18:2, 2-18:2, 3-16:0, 4-18:1) + H+ + CMP  (mitochondrial membrane)
   Genes: RHTO_02172

1618. CL (1-18:2, 2-18:2, 3-16:0, 4-18:1) phospholipase (1-position), mitochondrial membrane (t_0526)
   cardiolipin (1-18:2, 2-18:2, 3-16:0, 4-18:1) + H2O => linoleate + monolysocardiolipin (2-18:2, 3-16:0, 4-18:1) + H+  (mitochondrial membrane)

1619. CL (1-18:2, 2-18:2, 3-16:0, 4-18:1) phospholipase (3-position), mitochondrial membrane (t_0579)
   cardiolipin (1-18:2, 2-18:2, 3-16:0, 4-18:1) + H2O => monolysocardiolipin (1-18:2, 2-18:2, 4-18:1) + H+ + palmitate  (mitochondrial membrane)

1620. cardiolipin (1-18:2, 2-18:2, 3-16:0, 4-18:1) SLIME rxn (t_1615)
   cardiolipin (1-18:2, 2-18:2, 3-16:0, 4-18:1) [mitochondrial membrane] => 0.56088 C18:2 chain [cytoplasm] + 1.4279 cardiolipin backbone [mitochondrial membrane] + 0.25642 C16:0 chain [cytoplasm] + 0.28246 C18:1 chain [cytoplasm]

1621. CL synthase (1-18:3, 2-18:2, 3-16:0, 4-18:1), mitochondrial membrane (t_0474)
   CDP-diacylglycerol (1-18:3, 2-18:2) + phosphatidylglycerol (1-16:0, 2-18:1) => cardiolipin (1-18:3, 2-18:2, 3-16:0, 4-18:1) + H+ + CMP  (mitochondrial membrane)
   Genes: RHTO_02172

1622. CL (1-18:3, 2-18:2, 3-16:0, 4-18:1) phospholipase (1-position), mitochondrial membrane (t_0527)
   cardiolipin (1-18:3, 2-18:2, 3-16:0, 4-18:1) + H2O => linolenate + monolysocardiolipin (2-18:2, 3-16:0, 4-18:1) + H+  (mitochondrial membrane)

1623. CL (1-18:3, 2-18:2, 3-16:0, 4-18:1) phospholipase (3-position), mitochondrial membrane (t_0580)
   cardiolipin (1-18:3, 2-18:2, 3-16:0, 4-18:1) + H2O => monolysocardiolipin (1-18:3, 2-18:2, 4-18:1) + H+ + palmitate  (mitochondrial membrane)

1624. cardiolipin (1-18:3, 2-18:2, 3-16:0, 4-18:1) SLIME rxn (t_1625)
   cardiolipin (1-18:3, 2-18:2, 3-16:0, 4-18:1) [mitochondrial membrane] => 0.28044 C18:2 chain [cytoplasm] + 0.27843 C18:3 chain [cytoplasm] + 1.4259 cardiolipin backbone [mitochondrial membrane] + 0.25642 C16:0 chain [cytoplasm] + 0.28246 C18:1 chain [cytoplasm]

1625. CL synthase (1-16:0, 2-18:3, 3-16:0, 4-18:1), mitochondrial membrane (t_0475)
   CDP-diacylglycerol (1-16:0, 2-18:3) + phosphatidylglycerol (1-16:0, 2-18:1) => cardiolipin (1-16:0, 2-18:3, 3-16:0, 4-18:1) + H+ + CMP  (mitochondrial membrane)
   Genes: RHTO_02172

1626. CL (1-16:0, 2-18:3, 3-16:0, 4-18:1) phospholipase (1-position), mitochondrial membrane (t_0528)
   cardiolipin (1-16:0, 2-18:3, 3-16:0, 4-18:1) + H2O => monolysocardiolipin (2-18:3, 3-16:0, 4-18:1) + H+ + palmitate  (mitochondrial membrane)

1627. CL (1-16:0, 2-18:3, 3-16:0, 4-18:1) phospholipase (3-position), mitochondrial membrane (t_0581)
   cardiolipin (1-16:0, 2-18:3, 3-16:0, 4-18:1) + H2O => monolysocardiolipin (1-16:0, 2-18:3, 4-18:1) + H+ + palmitate  (mitochondrial membrane)

1628. cardiolipin (1-16:0, 2-18:3, 3-16:0, 4-18:1) SLIME rxn (t_1595)
   cardiolipin (1-16:0, 2-18:3, 3-16:0, 4-18:1) [mitochondrial membrane] => 0.27843 C18:3 chain [cytoplasm] + 1.4019 cardiolipin backbone [mitochondrial membrane] + 0.51284 C16:0 chain [cytoplasm] + 0.28246 C18:1 chain [cytoplasm]

1629. CL synthase (1-18:0, 2-18:3, 3-16:0, 4-18:1), mitochondrial membrane (t_0476)
   CDP-diacylglycerol (1-18:0, 2-18:3) + phosphatidylglycerol (1-16:0, 2-18:1) => cardiolipin (1-18:0, 2-18:3, 3-16:0, 4-18:1) + H+ + CMP  (mitochondrial membrane)
   Genes: RHTO_02172

1630. CL (1-18:0, 2-18:3, 3-16:0, 4-18:1) phospholipase (1-position), mitochondrial membrane (t_0529)
   cardiolipin (1-18:0, 2-18:3, 3-16:0, 4-18:1) + H2O => monolysocardiolipin (2-18:3, 3-16:0, 4-18:1) + H+ + stearate  (mitochondrial membrane)

1631. CL (1-18:0, 2-18:3, 3-16:0, 4-18:1) phospholipase (3-position), mitochondrial membrane (t_0582)
   cardiolipin (1-18:0, 2-18:3, 3-16:0, 4-18:1) + H2O => monolysocardiolipin (1-18:0, 2-18:3, 4-18:1) + H+ + palmitate  (mitochondrial membrane)

1632. cardiolipin (1-18:0, 2-18:3, 3-16:0, 4-18:1) SLIME rxn (t_1604)
   cardiolipin (1-18:0, 2-18:3, 3-16:0, 4-18:1) [mitochondrial membrane] => 0.27843 C18:3 chain [cytoplasm] + 1.4299 cardiolipin backbone [mitochondrial membrane] + 0.25642 C16:0 chain [cytoplasm] + 0.28448 C18:0 chain [cytoplasm] + 0.28246 C18:1 chain [cytoplasm]

1633. CL synthase (1-18:3, 2-18:3, 3-16:0, 4-18:1), mitochondrial membrane (t_0477)
   CDP-diacylglycerol (1-18:3, 2-18:3) + phosphatidylglycerol (1-16:0, 2-18:1) => cardiolipin (1-18:3, 2-18:3, 3-16:0, 4-18:1) + H+ + CMP  (mitochondrial membrane)
   Genes: RHTO_02172

1634. CL (1-18:3, 2-18:3, 3-16:0, 4-18:1) phospholipase (1-position), mitochondrial membrane (t_0530)
   cardiolipin (1-18:3, 2-18:3, 3-16:0, 4-18:1) + H2O => linolenate + monolysocardiolipin (2-18:3, 3-16:0, 4-18:1) + H+  (mitochondrial membrane)

1635. CL (1-18:3, 2-18:3, 3-16:0, 4-18:1) phospholipase (3-position), mitochondrial membrane (t_0583)
   cardiolipin (1-18:3, 2-18:3, 3-16:0, 4-18:1) + H2O => monolysocardiolipin (1-18:3, 2-18:3, 4-18:1) + H+ + palmitate  (mitochondrial membrane)

1636. cardiolipin (1-18:3, 2-18:3, 3-16:0, 4-18:1) SLIME rxn (t_1632)
   cardiolipin (1-18:3, 2-18:3, 3-16:0, 4-18:1) [mitochondrial membrane] => 0.55686 C18:3 chain [cytoplasm] + 1.4239 cardiolipin backbone [mitochondrial membrane] + 0.25642 C16:0 chain [cytoplasm] + 0.28246 C18:1 chain [cytoplasm]

1637. PI 3,5-P2 phosphatase (1-16:0, 2-16:1), vacuolar membrane (r_3216), EC 3.1.3.-
   H2O + 1-phosphatidyl-1D-myo-inositol 3,5-bisphosphate (1-16:0, 2-16:1) => phosphate + 1-phosphatidyl-1D-myo-inositol 3-phosphate (1-16:0, 2-16:1)  (vacuolar membrane)
   Genes: RHTO_07205 and RHTO_02617
   Note: Included by getModelFromHomology

1638. 1-phosphatidyl-1D-myo-inositol 3-phosphate (1-16:0, 2-16:1) transport, vacuolar membrane-ER membrane (r_3861)
   1-phosphatidyl-1D-myo-inositol 3-phosphate (1-16:0, 2-16:1) [vacuolar membrane] <=> 1-phosphatidyl-1D-myo-inositol 3-phosphate (1-16:0, 2-16:1) [endoplasmic reticulum membrane]
   Note: Modeling reaction required for intercellular transport, gene unknown

1639. 1-phosphatidyl-1D-myo-inositol 3-phosphate (1-16:0, 2-16:1) transport, vacuolar membrane-Golgi membrane (r_3941)
   1-phosphatidyl-1D-myo-inositol 3-phosphate (1-16:0, 2-16:1) [vacuolar membrane] <=> 1-phosphatidyl-1D-myo-inositol 3-phosphate (1-16:0, 2-16:1) [Golgi membrane]
   Note: Modeling reaction required for intercellular transport, gene unknown

1640. PI 3,5-P2 phosphatase (1-16:1, 2-16:1), vacuolar membrane (r_3217), EC 3.1.3.-
   H2O + 1-phosphatidyl-1D-myo-inositol 3,5-bisphosphate (1-16:1, 2-16:1) => phosphate + 1-phosphatidyl-1D-myo-inositol 3-phosphate (1-16:1, 2-16:1)  (vacuolar membrane)
   Genes: RHTO_07205 and RHTO_02617
   Note: Included by getModelFromHomology

1641. 1-phosphatidyl-1D-myo-inositol 3-phosphate (1-16:1, 2-16:1) transport, vacuolar membrane-ER membrane (r_3862)
   1-phosphatidyl-1D-myo-inositol 3-phosphate (1-16:1, 2-16:1) [vacuolar membrane] <=> 1-phosphatidyl-1D-myo-inositol 3-phosphate (1-16:1, 2-16:1) [endoplasmic reticulum membrane]
   Note: Modeling reaction required for intercellular transport, gene unknown

1642. 1-phosphatidyl-1D-myo-inositol 3-phosphate (1-16:1, 2-16:1) transport, vacuolar membrane-Golgi membrane (r_3942)
   1-phosphatidyl-1D-myo-inositol 3-phosphate (1-16:1, 2-16:1) [vacuolar membrane] <=> 1-phosphatidyl-1D-myo-inositol 3-phosphate (1-16:1, 2-16:1) [Golgi membrane]
   Note: Modeling reaction required for intercellular transport, gene unknown

1643. PI 3,5-P2 phosphatase (1-18:0, 2-16:1), vacuolar membrane (r_3218), EC 3.1.3.-
   H2O + 1-phosphatidyl-1D-myo-inositol 3,5-bisphosphate (1-18:0, 2-16:1) => phosphate + 1-phosphatidyl-1D-myo-inositol 3-phosphate (1-18:0, 2-16:1)  (vacuolar membrane)
   Genes: RHTO_07205 and RHTO_02617
   Note: Included by getModelFromHomology

1644. 1-phosphatidyl-1D-myo-inositol 3-phosphate (1-18:0, 2-16:1) transport, vacuolar membrane-ER membrane (r_3863)
   1-phosphatidyl-1D-myo-inositol 3-phosphate (1-18:0, 2-16:1) [vacuolar membrane] <=> 1-phosphatidyl-1D-myo-inositol 3-phosphate (1-18:0, 2-16:1) [endoplasmic reticulum membrane]
   Note: Modeling reaction required for intercellular transport, gene unknown

1645. 1-phosphatidyl-1D-myo-inositol 3-phosphate (1-18:0, 2-16:1) transport, vacuolar membrane-Golgi membrane (r_3943)
   1-phosphatidyl-1D-myo-inositol 3-phosphate (1-18:0, 2-16:1) [vacuolar membrane] <=> 1-phosphatidyl-1D-myo-inositol 3-phosphate (1-18:0, 2-16:1) [Golgi membrane]
   Note: Modeling reaction required for intercellular transport, gene unknown

1646. PI 3,5-P2 phosphatase (1-18:1, 2-16:1), vacuolar membrane (r_3219), EC 3.1.3.-
   H2O + 1-phosphatidyl-1D-myo-inositol 3,5-bisphosphate (1-18:1, 2-16:1) => phosphate + 1-phosphatidyl-1D-myo-inositol 3-phosphate (1-18:1, 2-16:1)  (vacuolar membrane)
   Genes: RHTO_07205 and RHTO_02617
   Note: Included by getModelFromHomology

1647. 1-phosphatidyl-1D-myo-inositol 3-phosphate (1-18:1, 2-16:1) transport, vacuolar membrane-ER membrane (r_3864)
   1-phosphatidyl-1D-myo-inositol 3-phosphate (1-18:1, 2-16:1) [vacuolar membrane] <=> 1-phosphatidyl-1D-myo-inositol 3-phosphate (1-18:1, 2-16:1) [endoplasmic reticulum membrane]
   Note: Modeling reaction required for intercellular transport, gene unknown

1648. 1-phosphatidyl-1D-myo-inositol 3-phosphate (1-18:1, 2-16:1) transport, vacuolar membrane-Golgi membrane (r_3944)
   1-phosphatidyl-1D-myo-inositol 3-phosphate (1-18:1, 2-16:1) [vacuolar membrane] <=> 1-phosphatidyl-1D-myo-inositol 3-phosphate (1-18:1, 2-16:1) [Golgi membrane]
   Note: Modeling reaction required for intercellular transport, gene unknown

1649. PI 3,5-P2 phosphatase (1-16:0, 2-18:1), vacuolar membrane (r_3220), EC 3.1.3.-
   H2O + 1-phosphatidyl-1D-myo-inositol 3,5-bisphosphate (1-16:0, 2-18:1) => phosphate + 1-phosphatidyl-1D-myo-inositol 3-phosphate (1-16:0, 2-18:1)  (vacuolar membrane)
   Genes: RHTO_07205 and RHTO_02617
   Note: Included by getModelFromHomology

1650. 1-phosphatidyl-1D-myo-inositol 3-phosphate (1-16:0, 2-18:1) transport, vacuolar membrane-ER membrane (r_3865)
   1-phosphatidyl-1D-myo-inositol 3-phosphate (1-16:0, 2-18:1) [vacuolar membrane] <=> 1-phosphatidyl-1D-myo-inositol 3-phosphate (1-16:0, 2-18:1) [endoplasmic reticulum membrane]
   Note: Modeling reaction required for intercellular transport, gene unknown

1651. 1-phosphatidyl-1D-myo-inositol 3-phosphate (1-16:0, 2-18:1) transport, vacuolar membrane-Golgi membrane (r_3945)
   1-phosphatidyl-1D-myo-inositol 3-phosphate (1-16:0, 2-18:1) [vacuolar membrane] <=> 1-phosphatidyl-1D-myo-inositol 3-phosphate (1-16:0, 2-18:1) [Golgi membrane]
   Note: Modeling reaction required for intercellular transport, gene unknown

1652. PI 3,5-P2 phosphatase (1-16:1, 2-18:1), vacuolar membrane (r_3221), EC 3.1.3.-
   H2O + 1-phosphatidyl-1D-myo-inositol 3,5-bisphosphate (1-16:1, 2-18:1) => phosphate + 1-phosphatidyl-1D-myo-inositol 3-phosphate (1-16:1, 2-18:1)  (vacuolar membrane)
   Genes: RHTO_07205 and RHTO_02617
   Note: Included by getModelFromHomology

1653. 1-phosphatidyl-1D-myo-inositol 3-phosphate (1-16:1, 2-18:1) transport, vacuolar membrane-ER membrane (r_3866)
   1-phosphatidyl-1D-myo-inositol 3-phosphate (1-16:1, 2-18:1) [vacuolar membrane] <=> 1-phosphatidyl-1D-myo-inositol 3-phosphate (1-16:1, 2-18:1) [endoplasmic reticulum membrane]
   Note: Modeling reaction required for intercellular transport, gene unknown

1654. 1-phosphatidyl-1D-myo-inositol 3-phosphate (1-16:1, 2-18:1) transport, vacuolar membrane-Golgi membrane (r_3946)
   1-phosphatidyl-1D-myo-inositol 3-phosphate (1-16:1, 2-18:1) [vacuolar membrane] <=> 1-phosphatidyl-1D-myo-inositol 3-phosphate (1-16:1, 2-18:1) [Golgi membrane]
   Note: Modeling reaction required for intercellular transport, gene unknown

1655. PI 3,5-P2 phosphatase (1-18:0, 2-18:1), vacuolar membrane (r_3222), EC 3.1.3.-
   H2O + 1-phosphatidyl-1D-myo-inositol 3,5-bisphosphate (1-18:0, 2-18:1) => phosphate + 1-phosphatidyl-1D-myo-inositol 3-phosphate (1-18:0, 2-18:1)  (vacuolar membrane)
   Genes: RHTO_07205 and RHTO_02617
   Note: Included by getModelFromHomology

1656. 1-phosphatidyl-1D-myo-inositol 3-phosphate (1-18:0, 2-18:1) transport, vacuolar membrane-ER membrane (r_3867)
   1-phosphatidyl-1D-myo-inositol 3-phosphate (1-18:0, 2-18:1) [vacuolar membrane] <=> 1-phosphatidyl-1D-myo-inositol 3-phosphate (1-18:0, 2-18:1) [endoplasmic reticulum membrane]
   Note: Modeling reaction required for intercellular transport, gene unknown

1657. 1-phosphatidyl-1D-myo-inositol 3-phosphate (1-18:0, 2-18:1) transport, vacuolar membrane-Golgi membrane (r_3947)
   1-phosphatidyl-1D-myo-inositol 3-phosphate (1-18:0, 2-18:1) [vacuolar membrane] <=> 1-phosphatidyl-1D-myo-inositol 3-phosphate (1-18:0, 2-18:1) [Golgi membrane]
   Note: Modeling reaction required for intercellular transport, gene unknown

1658. PI 3,5-P2 phosphatase (1-18:1, 2-18:1), vacuolar membrane (r_3223), EC 3.1.3.-
   H2O + 1-phosphatidyl-1D-myo-inositol 3,5-bisphosphate (1-18:1, 2-18:1) => phosphate + 1-phosphatidyl-1D-myo-inositol 3-phosphate (1-18:1, 2-18:1)  (vacuolar membrane)
   Genes: RHTO_07205 and RHTO_02617
   Note: Included by getModelFromHomology

1659. 1-phosphatidyl-1D-myo-inositol 3-phosphate (1-18:1, 2-18:1) transport, vacuolar membrane-ER membrane (r_3868)
   1-phosphatidyl-1D-myo-inositol 3-phosphate (1-18:1, 2-18:1) [vacuolar membrane] <=> 1-phosphatidyl-1D-myo-inositol 3-phosphate (1-18:1, 2-18:1) [endoplasmic reticulum membrane]
   Note: Modeling reaction required for intercellular transport, gene unknown

1660. 1-phosphatidyl-1D-myo-inositol 3-phosphate (1-18:1, 2-18:1) transport, vacuolar membrane-Golgi membrane (r_3948)
   1-phosphatidyl-1D-myo-inositol 3-phosphate (1-18:1, 2-18:1) [vacuolar membrane] <=> 1-phosphatidyl-1D-myo-inositol 3-phosphate (1-18:1, 2-18:1) [Golgi membrane]
   Note: Modeling reaction required for intercellular transport, gene unknown

1661. lysoPA phosphatase (16:0), cytoplasm (r_3240)
   H2O + 1-acyl-sn-glycerol 3-phosphate (16:0) => phosphate + 1-monoglyceride (16:0)  (cytoplasm)
   Genes: RHTO_07849
   Note: Included by getModelFromHomology

1662. lysoPA phosphatase (16:1), cytoplasm (r_3241)
   H2O + 1-acyl-sn-glycerol 3-phosphate (16:1) => phosphate + 1-monoglyceride (16:1)  (cytoplasm)
   Genes: RHTO_07849
   Note: Included by getModelFromHomology

1663. lysoPA phosphatase (18:0), cytoplasm (r_3242)
   H2O + 1-acyl-sn-glycerol 3-phosphate (18:0) => phosphate + 1-monoglyceride (18:0)  (cytoplasm)
   Genes: RHTO_07849
   Note: Included by getModelFromHomology

1664. lysoPA phosphatase (18:1), cytoplasm (r_3243)
   H2O + 1-acyl-sn-glycerol 3-phosphate (18:1) => phosphate + 1-monoglyceride (18:1)  (cytoplasm)
   Genes: RHTO_07849
   Note: Included by getModelFromHomology

1665. 1-monoglyceride (18:1) transport, lipid particle-cytosol (t_1435)
   1-monoglyceride (18:1) [lipid particle] <=> 1-monoglyceride (18:1) [cytoplasm]

1666. 1-monoglyceride (18:1) transport, mitochondrion-cytosol (t_1440)
   1-monoglyceride (18:1) [mitochondrion] <=> 1-monoglyceride (18:1) [cytoplasm]

1667. malonyl-CoA transport, cytoplasm-ER membrane (r_3514)
   malonyl-CoA [cytoplasm] <=> malonyl-CoA [endoplasmic reticulum membrane]
   Note: Modeling reaction required for intercellular transport, gene unknown

1668. lauroyl-CoA transport, cytoplasm-ER membrane (r_3515)
   lauroyl-CoA [cytoplasm] <=> lauroyl-CoA [endoplasmic reticulum membrane]
   Note: Modeling reaction required for intercellular transport, gene unknown

1669. myristoyl-CoA transport, cytoplasm-ER membrane (r_3516)
   myristoyl-CoA [cytoplasm] <=> myristoyl-CoA [endoplasmic reticulum membrane]
   Note: Modeling reaction required for intercellular transport, gene unknown

1670. palmitoyl-CoA transport, cytoplasm-ER membrane (r_3517)
   palmitoyl-CoA [cytoplasm] <=> palmitoyl-CoA [endoplasmic reticulum membrane]
   Note: Modeling reaction required for intercellular transport, gene unknown

1671. palmitoleoyl-CoA transport, cytoplasm-ER membrane (r_3518)
   palmitoleoyl-CoA(4-) [cytoplasm] <=> palmitoleoyl-CoA(4-) [endoplasmic reticulum membrane]
   Note: Modeling reaction required for intercellular transport, gene unknown

1672. stearoyl-CoA transport, cytoplasm-ER membrane (r_3519)
   stearoyl-CoA [cytoplasm] <=> stearoyl-CoA [endoplasmic reticulum membrane]
   Note: Modeling reaction required for intercellular transport, gene unknown

1673. lysoPI acyltransferase (1-18:0, 2-16:1), ER membrane (r_2462), EC 2.3.-.-
   stearoyl-CoA + sn-2-acyl-1-lysophosphatidylinositol (16:1) <=> CoA + 1-phosphatidyl-1D-myo-inositol (1-18:0, 2-16:1)  (endoplasmic reticulum membrane)
   Genes: RHTO_01519
   Note: Included by getModelFromHomology

1674. 1-phosphatidyl-1D-myo-inositol (1-18:0, 2-16:1) transport, cytoplasm-ER membrane (r_3564)
   1-phosphatidyl-1D-myo-inositol (1-18:0, 2-16:1) [cytoplasm] <=> 1-phosphatidyl-1D-myo-inositol (1-18:0, 2-16:1) [endoplasmic reticulum membrane]
   Note: Modeling reaction required for intercellular transport, gene unknown

1675. 1-phosphatidyl-1D-myo-inositol (1-18:0, 2-16:1) transport, ER membrane-Golgi membrane (r_3807)
   1-phosphatidyl-1D-myo-inositol (1-18:0, 2-16:1) [endoplasmic reticulum membrane] <=> 1-phosphatidyl-1D-myo-inositol (1-18:0, 2-16:1) [Golgi membrane]
   Note: Modeling reaction required for intercellular transport, gene unknown

1676. IPC synthase (PI (1-18:0, 2-16:1) ceramide-1 (C24)) (r_3430), EC 2.-.-.-
   ceramide-1 (C24) [Golgi] + 1-phosphatidyl-1D-myo-inositol (1-18:0, 2-16:1) [Golgi membrane] => inositol-P-ceramide A (C24) [Golgi] + diglyceride (1-18:0, 2-16:1) [Golgi membrane]
   Genes: RHTO_02119 and RHTO_06200
   Note: Included by getModelFromHomology

1677. inositol-P-ceramide A (C24) [Golgi] SLIME rxn (r_1453)
   inositol-P-ceramide A (C24) [Golgi] => 0.89426 inositol-P-ceramide backbone [Golgi] + 0.28448 C18:0 chain [cytoplasm] + 0.36864 C24:0 chain [cytoplasm]
   Note: SLIME reaction

1678. IPC transport (r_1851)
   inositol-P-ceramide A (C24) [Golgi] <=> inositol-P-ceramide A (C24) [endoplasmic reticulum]
   Note: Modeling reaction required for intercellular transport, gene unknown

1679. IPC synthase (PI (1-18:0, 2-16:1) ceramide-1 (C26)) (r_3438), EC 2.-.-.-
   ceramide-1 (C26) [Golgi] + 1-phosphatidyl-1D-myo-inositol (1-18:0, 2-16:1) [Golgi membrane] => inositol-P-ceramide A (C26) [Golgi] + diglyceride (1-18:0, 2-16:1) [Golgi membrane]
   Genes: RHTO_02119 and RHTO_06200
   Note: Included by getModelFromHomology

1680. inositol-P-ceramide A (C26) [Golgi] SLIME rxn (r_1454)
   inositol-P-ceramide A (C26) [Golgi] => 0.92232 inositol-P-ceramide backbone [Golgi] + 0.28448 C18:0 chain [cytoplasm] + 0.3967 C26:0 chain [cytoplasm]
   Note: SLIME reaction

1681. IPC transport (r_1856)
   inositol-P-ceramide A (C26) [Golgi] <=> inositol-P-ceramide A (C26) [endoplasmic reticulum]
   Note: Modeling reaction required for intercellular transport, gene unknown

1682. IPC synthase (PI (1-18:0, 2-16:1) ceramide-2 (C24)) (r_3462), EC 2.-.-.-
   ceramide-2 (C24) [Golgi] + 1-phosphatidyl-1D-myo-inositol (1-18:0, 2-16:1) [Golgi membrane] => inositol-P-ceramide B (C24) [Golgi] + diglyceride (1-18:0, 2-16:1) [Golgi membrane]
   Genes: RHTO_02119 and RHTO_06200
   Note: Included by getModelFromHomology

1683. inositol-P-ceramide B (C24) [Golgi] SLIME rxn (r_1455)
   inositol-P-ceramide B (C24) [Golgi] => 0.91026 inositol-P-ceramide backbone [Golgi] + 0.28448 C18:0 chain [cytoplasm] + 0.36864 C24:0 chain [cytoplasm]
   Note: SLIME reaction

1684. IPC transport (r_1852)
   inositol-P-ceramide B (C24) [Golgi] <=> inositol-P-ceramide B (C24) [endoplasmic reticulum]
   Note: Modeling reaction required for intercellular transport, gene unknown

1685. IPC synthase (PI (1-18:0, 2-16:1) ceramide-2 (C26)) (r_3470), EC 2.-.-.-
   ceramide-2 (C26) [Golgi] + 1-phosphatidyl-1D-myo-inositol (1-18:0, 2-16:1) [Golgi membrane] => inositol-P-ceramide B (C26) [Golgi] + diglyceride (1-18:0, 2-16:1) [Golgi membrane]
   Genes: RHTO_02119 and RHTO_06200
   Note: Included by getModelFromHomology

1686. inositol-P-ceramide B (C26) [Golgi] SLIME rxn (r_1456)
   inositol-P-ceramide B (C26) [Golgi] => 0.93832 inositol-P-ceramide backbone [Golgi] + 0.28448 C18:0 chain [cytoplasm] + 0.3967 C26:0 chain [cytoplasm]
   Note: SLIME reaction

1687. IPC transport (r_1857)
   inositol-P-ceramide B (C26) [Golgi] <=> inositol-P-ceramide B (C26) [endoplasmic reticulum]
   Note: Modeling reaction required for intercellular transport, gene unknown

1688. IPC synthase (PI (1-18:0, 2-16:1) ceramide-4 (C24)) (r_3494), EC 2.-.-.-
   ceramide-4 (C24) [Golgi] + 1-phosphatidyl-1D-myo-inositol (1-18:0, 2-16:1) [Golgi membrane] => inositol-P-ceramide D (C24) [Golgi] + diglyceride (1-18:0, 2-16:1) [Golgi membrane]
   Genes: RHTO_02119 and RHTO_06200
   Note: Included by getModelFromHomology

1689. inositol-P-ceramide D (C24) [Golgi] SLIME rxn (r_1457)
   inositol-P-ceramide D (C24) [Golgi] => 0.94226 inositol-P-ceramide backbone [Golgi] + 0.28448 C18:0 chain [cytoplasm] + 0.36864 C24:0 chain [cytoplasm]
   Note: SLIME reaction

1690. IPC transport (r_1855)
   inositol-P-ceramide D (C24) [Golgi] <=> inositol-P-ceramide D (C24) [endoplasmic reticulum]
   Note: Modeling reaction required for intercellular transport, gene unknown

1691. IPC synthase (PI (1-18:0, 2-16:1) ceramide-4 (C26)) (r_3502), EC 2.-.-.-
   ceramide-4 (C26) [Golgi] + 1-phosphatidyl-1D-myo-inositol (1-18:0, 2-16:1) [Golgi membrane] => inositol-P-ceramide D (C26) [Golgi] + diglyceride (1-18:0, 2-16:1) [Golgi membrane]
   Genes: RHTO_02119 and RHTO_06200
   Note: Included by getModelFromHomology

1692. inositol-P-ceramide D (C26) [Golgi] SLIME rxn (r_1458)
   inositol-P-ceramide D (C26) [Golgi] => 0.97032 inositol-P-ceramide backbone [Golgi] + 0.28448 C18:0 chain [cytoplasm] + 0.3967 C26:0 chain [cytoplasm]
   Note: SLIME reaction

1693. IPC transport (r_1860)
   inositol-P-ceramide D (C26) [Golgi] <=> inositol-P-ceramide D (C26) [endoplasmic reticulum]
   Note: Modeling reaction required for intercellular transport, gene unknown

1694. 1-phosphatidyl-1D-myo-inositol (1-18:0, 2-16:1) transport, ER membrane-vacuolar membrane (r_3839)
   1-phosphatidyl-1D-myo-inositol (1-18:0, 2-16:1) [endoplasmic reticulum membrane] <=> 1-phosphatidyl-1D-myo-inositol (1-18:0, 2-16:1) [vacuolar membrane]
   Note: Modeling reaction required for intercellular transport, gene unknown

1695. 1-phosphatidyl-1D-myo-inositol (1-18:0, 2-16:1) transport, ER membrane-cell envelope (r_3871)
   1-phosphatidyl-1D-myo-inositol (1-18:0, 2-16:1) [endoplasmic reticulum membrane] <=> 1-phosphatidyl-1D-myo-inositol (1-18:0, 2-16:1) [cell envelope]
   Note: Modeling reaction required for intercellular transport, gene unknown

1696. 1-phosphatidyl-1D-myo-inositol (1-18:0, 2-16:1) transport, ER membrane-nucleus (r_3931)
   1-phosphatidyl-1D-myo-inositol (1-18:0, 2-16:1) [endoplasmic reticulum membrane] <=> 1-phosphatidyl-1D-myo-inositol (1-18:0, 2-16:1) [nucleus]
   Note: Modeling reaction required for intercellular transport, gene unknown

1697. lysoPI acyltransferase (1-18:0, 2-18:1), ER membrane (r_2463), EC 2.3.-.-
   stearoyl-CoA + sn-2-acyl-1-lysophosphatidylinositol (18:1) <=> CoA + 1-phosphatidyl-1D-myo-inositol (1-18:0, 2-18:1)  (endoplasmic reticulum membrane)
   Genes: RHTO_01519
   Note: Included by getModelFromHomology

1698. 1-phosphatidyl-1D-myo-inositol (1-18:0, 2-18:1) transport, cytoplasm-ER membrane (r_3568)
   1-phosphatidyl-1D-myo-inositol (1-18:0, 2-18:1) [cytoplasm] <=> 1-phosphatidyl-1D-myo-inositol (1-18:0, 2-18:1) [endoplasmic reticulum membrane]
   Note: Modeling reaction required for intercellular transport, gene unknown

1699. 1-phosphatidyl-1D-myo-inositol (1-18:0, 2-18:1) transport, ER membrane-Golgi membrane (r_3811)
   1-phosphatidyl-1D-myo-inositol (1-18:0, 2-18:1) [endoplasmic reticulum membrane] <=> 1-phosphatidyl-1D-myo-inositol (1-18:0, 2-18:1) [Golgi membrane]
   Note: Modeling reaction required for intercellular transport, gene unknown

1700. IPC synthase (PI (1-18:0, 2-18:1) ceramide-1 (C24)) (r_3434), EC 2.-.-.-
   ceramide-1 (C24) [Golgi] + 1-phosphatidyl-1D-myo-inositol (1-18:0, 2-18:1) [Golgi membrane] => inositol-P-ceramide A (C24) [Golgi] + diglyceride (1-18:0, 2-18:1) [Golgi membrane]
   Genes: RHTO_02119 and RHTO_06200
   Note: Included by getModelFromHomology

1701. IPC synthase (PI (1-18:0, 2-18:1) ceramide-1 (C26)) (r_3442), EC 2.-.-.-
   ceramide-1 (C26) [Golgi] + 1-phosphatidyl-1D-myo-inositol (1-18:0, 2-18:1) [Golgi membrane] => inositol-P-ceramide A (C26) [Golgi] + diglyceride (1-18:0, 2-18:1) [Golgi membrane]
   Genes: RHTO_02119 and RHTO_06200
   Note: Included by getModelFromHomology

1702. IPC synthase (PI (1-18:0, 2-18:1) ceramide-2 (C24)) (r_3466), EC 2.-.-.-
   ceramide-2 (C24) [Golgi] + 1-phosphatidyl-1D-myo-inositol (1-18:0, 2-18:1) [Golgi membrane] => inositol-P-ceramide B (C24) [Golgi] + diglyceride (1-18:0, 2-18:1) [Golgi membrane]
   Genes: RHTO_02119 and RHTO_06200
   Note: Included by getModelFromHomology

1703. IPC synthase (PI (1-18:0, 2-18:1) ceramide-2 (C26)) (r_3474), EC 2.-.-.-
   ceramide-2 (C26) [Golgi] + 1-phosphatidyl-1D-myo-inositol (1-18:0, 2-18:1) [Golgi membrane] => inositol-P-ceramide B (C26) [Golgi] + diglyceride (1-18:0, 2-18:1) [Golgi membrane]
   Genes: RHTO_02119 and RHTO_06200
   Note: Included by getModelFromHomology

1704. IPC synthase (PI (1-18:0, 2-18:1) ceramide-4 (C24)) (r_3498), EC 2.-.-.-
   ceramide-4 (C24) [Golgi] + 1-phosphatidyl-1D-myo-inositol (1-18:0, 2-18:1) [Golgi membrane] => inositol-P-ceramide D (C24) [Golgi] + diglyceride (1-18:0, 2-18:1) [Golgi membrane]
   Genes: RHTO_02119 and RHTO_06200
   Note: Included by getModelFromHomology

1705. IPC synthase (PI (1-18:0, 2-18:1) ceramide-4 (C26)) (r_3506), EC 2.-.-.-
   ceramide-4 (C26) [Golgi] + 1-phosphatidyl-1D-myo-inositol (1-18:0, 2-18:1) [Golgi membrane] => inositol-P-ceramide D (C26) [Golgi] + diglyceride (1-18:0, 2-18:1) [Golgi membrane]
   Genes: RHTO_02119 and RHTO_06200
   Note: Included by getModelFromHomology

1706. 1-phosphatidyl-1D-myo-inositol (1-18:0, 2-18:1) transport, ER membrane-vacuolar membrane (r_3843)
   1-phosphatidyl-1D-myo-inositol (1-18:0, 2-18:1) [endoplasmic reticulum membrane] <=> 1-phosphatidyl-1D-myo-inositol (1-18:0, 2-18:1) [vacuolar membrane]
   Note: Modeling reaction required for intercellular transport, gene unknown

1707. 1-phosphatidyl-1D-myo-inositol (1-18:0, 2-18:1) transport, ER membrane-cell envelope (r_3875)
   1-phosphatidyl-1D-myo-inositol (1-18:0, 2-18:1) [endoplasmic reticulum membrane] <=> 1-phosphatidyl-1D-myo-inositol (1-18:0, 2-18:1) [cell envelope]
   Note: Modeling reaction required for intercellular transport, gene unknown

1708. 1-phosphatidyl-1D-myo-inositol (1-18:0, 2-18:1) transport, ER membrane-nucleus (r_3935)
   1-phosphatidyl-1D-myo-inositol (1-18:0, 2-18:1) [endoplasmic reticulum membrane] <=> 1-phosphatidyl-1D-myo-inositol (1-18:0, 2-18:1) [nucleus]
   Note: Modeling reaction required for intercellular transport, gene unknown

1709. oleoyl-CoA transport, cytoplasm-ER membrane (r_3520)
   oleoyl-CoA [cytoplasm] <=> oleoyl-CoA [endoplasmic reticulum membrane]
   Note: Modeling reaction required for intercellular transport, gene unknown

1710. H+ transport, cytoplasm-ER membrane (r_3525)
   H+ [cytoplasm] <=> H+ [endoplasmic reticulum membrane]
   Note: Modeling reaction required for intercellular transport, gene unknown

1711. H2O transport, cytoplasm-ER membrane (r_3526)
   H2O [cytoplasm] <=> H2O [endoplasmic reticulum membrane]
   Note: Modeling reaction required for intercellular transport, gene unknown

1712. CO2 transport, cytoplasm-ER membrane (r_3527)
   CO2 [cytoplasm] <=> CO2 [endoplasmic reticulum membrane]
   Note: Modeling reaction required for intercellular transport, gene unknown

1713. coenzyme A transport, cytoplasm-ER membrane (r_3528)
   CoA [cytoplasm] <=> CoA [endoplasmic reticulum membrane]
   Note: Modeling reaction required for intercellular transport, gene unknown

1714. NADPH transport, cytoplasm-ER membrane (r_3529)
   NADPH [cytoplasm] <=> NADPH [endoplasmic reticulum membrane]
   Note: Modeling reaction required for intercellular transport, gene unknown

1715. O2 transport, cytoplasm-ER membrane (r_3531)
   oxygen [cytoplasm] <=> oxygen [endoplasmic reticulum membrane]
   Note: Modeling reaction required for intercellular transport, gene unknown

1716. NADH transport, cytoplasm-ER membrane (r_3532)
   NADH [cytoplasm] <=> NADH [endoplasmic reticulum membrane]
   Note: Modeling reaction required for intercellular transport, gene unknown

1717. NAD transport, cytoplasm-ER membrane (r_3533)
   NAD [cytoplasm] <=> NAD [endoplasmic reticulum membrane]
   Note: Modeling reaction required for intercellular transport, gene unknown

1718. glycerol 3-phosphate transport, cytoplasm-ER membrane (r_3534)
   glycerol 3-phosphate [cytoplasm] <=> glycerol 3-phosphate [endoplasmic reticulum membrane]
   Note: Modeling reaction required for intercellular transport, gene unknown

1719. diphosphate transport, cytoplasm-ER membrane (r_3536)
   diphosphate [cytoplasm] <=> diphosphate [endoplasmic reticulum membrane]
   Note: Modeling reaction required for intercellular transport, gene unknown

1720. phosphate transport, cytoplasm-ER membrane (r_3537)
   phosphate [cytoplasm] <=> phosphate [endoplasmic reticulum membrane]
   Note: Modeling reaction required for intercellular transport, gene unknown

1721. CTP transport, cytoplasm-ER membrane (r_3538)
   CTP [cytoplasm] <=> CTP [endoplasmic reticulum membrane]
   Note: Modeling reaction required for intercellular transport, gene unknown

1722. CDP-diacylglycerol syntase (1-16:0, 2-18:1), ER membrane (t_0282)
   H+ + phosphatidate (1-16:0, 2-18:1) + CTP <=> CDP-diacylglycerol (1-16:0, 2-18:1, 3-16:0) + diphosphate  (endoplasmic reticulum membrane)
   Genes: RHTO_01718

1723. CDP-diacylglycerol syntase (1-18:0, 2-18:1), ER membrane (t_0283)
   H+ + phosphatidate (1-18:0, 2-18:1) + CTP <=> CDP-diacylglycerol (1-18:0, 2-18:1, 3-16:0) + diphosphate  (endoplasmic reticulum membrane)
   Genes: RHTO_01718

1724. CDP-diacylglycerol syntase (1-18:1, 2-18:1), ER membrane (t_0284)
   H+ + phosphatidate (1-18:1, 2-18:1) + CTP <=> CDP-diacylglycerol (1-18:1, 2-18:1, 3-16:0) + diphosphate  (endoplasmic reticulum membrane)
   Genes: RHTO_01718

1725. CDP-diacylglycerol syntase (1-18:0, 2-18:1), ER membrane (t_0294)
   H+ + phosphatidate (1-18:0, 2-18:1) + CTP <=> CDP-diacylglycerol (1-18:0, 2-18:1, 3-18:0) + diphosphate  (endoplasmic reticulum membrane)
   Genes: RHTO_01718

1726. CDP-diacylglycerol syntase (1-18:1, 2-18:1), ER membrane (t_0295)
   H+ + phosphatidate (1-18:1, 2-18:1) + CTP <=> CDP-diacylglycerol (1-18:1, 2-18:1, 3-18:0) + diphosphate  (endoplasmic reticulum membrane)
   Genes: RHTO_01718

1727. CDP-diacylglycerol syntase (1-18:1, 2-18:1), ER membrane (t_0303)
   H+ + phosphatidate (1-18:1, 2-18:1) + CTP <=> CDP-diacylglycerol (1-18:1, 2-18:1, 3-18:1) + diphosphate  (endoplasmic reticulum membrane)
   Genes: RHTO_01718

1728. CMP transport, cytoplasm-ER membrane (r_3540)
   CMP [cytoplasm] <=> CMP [endoplasmic reticulum membrane]
   Note: Modeling reaction required for intercellular transport, gene unknown